Occurrence, Cystic dilatation (renal tubule) leads to Decreased, Glomerular filtration
Key event relationship 821, AOP-Wiki
Upstream event: Occurrence, Cystic dilatation (renal tubule)
Downstream event: Decreased, Glomerular filtration

Taxa (evidence): Sprague-Dawley, human

Part of:
- Kidney dysfunction by decreased thyroid hormone (AOP 128)